# Kidney Calculi
Organism: Homo sapiens
Source: DisGeNet, disease

Members (8):
1. CAT, CLDN14, GSTP1, POMC, SLC26A1, SOD1, SPP1, TRPM7